Pathway figure: Absence of ribonucleotide removal by RNase H2-dependent RER can lead to point mutations and larger forms of genome instability
Paper: Ribonucleotide Incorporation by Eukaryotic B-family Replicases and its Implications for Genome Stability. Jessica S. Williams, et al. Annu Rev Biochem. ;91:133-155. PMC9384702, F4
Candidate Mus musculus genes, from OCR of the figure and alias matching: Ssb, 107966128, Top1

Caption: A. Top1-dependent 2–5 bp deletion mutagenesis can occur following Top1 incision at a ribonucleotide incorporated into repetitive DNA during leading strand synthesis by Pol ε. The steps of this pathway are described in detail in .B. DNA breaks are produced when Top1 incises unrepaired ribonucleotides. In the absence of RER, Top1 cleavage at a ribonucleotide generates a DNA nick (single strand break; SSB) containing a 2′−3′-cyclic phosphate end (red triangle). If this is followed by cleavage by Top1 on the opposite DNA strand in close proximity to the first cleavage, this leads to formation of a double strand break (DSB). The presence of a covalently-linked Top1 is prone to intermolecular ligation with other DNA ends. Alternatively, the DSB can be repaired by homologous recombination (HR) involving the Rad51 and Rad52 proteins.C. DNA breaks produced during Top1-processing of unrepaired ribonucleotides can lead to recombination and larger structural changes to the chromosomes. Single strand breaks (SSBs) can result from spontaneous hydrolysis or Top1-cleavage at a ribonucleotide. Double strand breaks (DSBs) can be generated directly or indirectly following Top1 cleavage events or conversion of a Top1-induced SSB to a DSB. Genome rearrangements that include gross chromosomal rearrangements (GCRs), loss-of-heterozygosity (LOH) and chromosomal translocations have been observed in yeast and mouse cells.
